The Pore-forming Trialysin (Trialysin) Family (TC 1.C.86)

Transporter Classification Database family. Class 1: Channels/Pores; subclass 1.C: Pore-Forming Toxins (Proteins and Peptides).

Triatoma infestans is a hematophagous insect that transmits the protozoan parasite Trypanosoma cruzi, the etiological agent of Chagas disease. Its saliva and salivary glands contain trialysin, a protein that forms pores in membranes. Peptides based on the N-terminus of trialysin lyse cells and fold into alpha-helical amphipathic segments resembling antimicrobial peptides. Trialysin is synthesized as a precursor that is less active than the protein released after saliva secretion. A synthetic peptide flanked by a fluorophore and a quencher including the acidic proregion and the lytic N-terminus of the protein is also less active against cells and liposomes, increasing activity upon proteolysis. Activation changes the peptide conformation as observed by fluorescence increase and CD spectroscopy (Martins et al., 2008). This mechanism of activation might provide a way to impair the toxic effects of trialysin inside the salivary glands.

The transport reaction catalyzed by Trialysin is:

small molecule (in) small molecule (out)